NET1 (neuroepithelial cell transforming 1)
Signalling relations curated in SPIKE. Organism: Homo sapiens.

- Member of: ARHGEFs (family)
- Downstream: NET1 activates (+) RHOA. Although shown here in Xenopus, it is also known in human [Miyakoshi 2004, PMID 15008826]
- Interacts with: DVL1 [PMID 15008826]